CMP-N-acetylneuraminate:alpha-N-acetylneuraminyl-2,3-beta-D-galactoside alpha-2,8-N-acetylneuraminyltransferase
KEGG reaction R04647

Equation
CMP-N-acetylneuraminate + GA1 <=> CMP + D-Galactosyl-N-acetyl-D-galactosaminyl-(N-acetylneuraminyl)-D-galactosyl-D-glucosylceramide

Compounds
* CMP (C00055, C9H14N3O8P)
* CMP-N-acetylneuraminate (C00128, C20H31N4O16P)
* D-Galactosyl-N-acetyl-D-galactosaminyl-(N-acetylneuraminyl)-D-galactosyl-D-glucosylceramide (C04911, C56H96N3O31R)
* GA1 (C06136, C45H79N2O23R)

Substrate-product pairs
* CMP / CMP-N-acetylneuraminate (RC00009)
* D-Galactosyl-N-acetyl-D-galactosaminyl-(N-acetylneuraminyl)-D-galactosyl-D-glucosylceramide / GA1 (RC00077)

Enzymes
* 2.4.99.10 Transferred to (EC 2.4.3.9)

Comment
* Same as: R06003
